Translational Control is an Emerging Mechanism of Programmed Cell Death Ligand 1 (PD-L1)/Programmed Cell Death Protein 1 (PD-1) Regulation in Cancer
Translational Control of Immune Evasion in Cancer. Shruthy Suresh, et al. Trends Cancer. ;7(7):580-582. PMC8262573, F1

(A) The image depicts PD-L1 on tumor cells engaging the T cell PD-1 receptor. PD-L1 upregulation in multiple tumor types occurs through a variety of mechanisms to promote immune evasion. These include transcriptional activation through interferon gamma (IFNγ)-induced signal transducer and activator of transcription (STAT) signaling and translational control (depicted later). (B–D) Three examples of translational control of the PD-1/PD-L1 checkpoint are illustrated. (B) Eukaryotic initiation factor 4F (eIF4F) complex activity promotes STAT1 translation, which in turn increases PD-L1 transcription in response to IFNγ stimulation in melanoma cells []. (C) Integrated stress response (ISR) pathway activation through heme synthesis inhibition or hypoxia facilitates eIF5B-mediated translation of PD-L1 in lung cancer []. An open question is whether eIF2α phosphorylation promotes eIF5B recruitment to PD-L1 and other mRNAs with upstream open reading frames (uORFs). (D) Oncogenic MYC enhances PD-L1 translation in liver cancer []. In (C) and (D), eIF2α phosphorylation and weakened ternary complex (TC) activity is hypothesized to promote leaky scanning through the 5′ untranslated region, bypassing inhibitory uORFs and increasing translation at the PD-L1 canonical translation start site. Unanswered questions include how MYC overexpression results in eIF2α phosphorylation and whether an alternative initiation factor plays a critical role in this context. Abbreviation: TCR, T cell receptor.

Text mining of the figure suggests these Homo sapiens genes: IFNG, EIF2A, MYC, STAT1, EIF5B
Text mining of the figure suggests these Mus musculus genes: Ifng, Eif2a, Myc, Stat1, Eif5b
